Organism: Homo sapiens
Source: CORUM
Cell line: HDMVEC cells
Purification: affinity chromatography technology
Reference: PMID 16816121

Subunits (2):
- VEGFC (vascular endothelial growth factor C): Vascular endothelial growth factor C
- NRP1 (neuropilin 1): Neuropilin-1

Complex: NRP1-VEGFC complex
VEGFC and VEGFD, both interact with NRP2 and NRP1, VEGF-C in a heparin-independent and VEGF-D in a heparin-dependent manner. This suggests a mechanism by which NRP2 functions in the development of the lymphatic vasculature.
Functions: angiogenesis; receptor-mediated endocytosis; cell surface receptor protein tyrosine kinase signaling pathway; transport vesicle; vascular endothelial growth factor signaling pathway; regulation of lymphangiogenesis
